Reaction: 2-Methylcitrate <-> H2O + (Z)-But-2-ene-1,2,3-tricarboxylate (SABIO-RK)

Escherichia coli: 2-methylcitrate dehydratase (EC 4.2.1.79), prpD (P77243). Source: Oxidation of propionate to pyruvate in Escherichia coli. Involvement of methylcitrate dehydratase and aconitase (PMID 12473114).
  - 2-Methylcitrate => H2O + (Z)-But-2-ene-1,2,3-tricarboxylate; recombinant; pH 7.5; Km(2-Methylcitrate) 0.00044 M, concentration(2-Methylcitrate) 0 to 0.0013 M